ribonuclease H-related protein
KEGG ortholog K06993

## Functional classification
- KEGG Orthology (KO) > Not Included in Pathway or Brite > Unclassified: genetic information processing > Replication and repair

## Cross-references
- COG: COG3341
